Pathway figure: Microbial Utilization of Next-Generation Feedstocks for the Biomanufacturing of Value-Added Chemicals and Food Ingredients
Paper: Microbial Utilization of Next-Generation Feedstocks for the Biomanufacturing of Value-Added Chemicals and Food Ingredients. Congqiang Zhang, et al. Front Bioeng Biotechnol. 2022;10:874612. PMC9035589, F9
Candidate Homo sapiens genes, from OCR of the figure and alias matching: HLA-DRB1, PDC, CS, CAT, NADK, FAS

Caption: Metabolic pathway for C2 feedstock. Dotted lines indicate multiple steps; letters in empty boxes indicate the single letter codes for amino acids; orange lines indicate potential routes for C2 feedstock utilization; AAC, ADP/ATP carrier protein; ACC, acetyl-CoA carboxylase; ACAT, acetyl-CoA acetyltransferase; ADH, alcohol dehydrogenase; ALD, aldehyde dehydrogenase; ALDH, Acetaldehyde dehydrogenase (EC 1.2.1.10); ACO, aconitase; ACS, acetyl-CoA synthetase; ACL, ATP-citrate lyase; AS, ATP synthase; ASCT, acetate:succinate CoA-transferase; CA, carbonic anhydrase; CAT, carnitine acetyltransferase; CRC, carnitine carrier; CTP, mitochondria citrate transporter; CS, citrate synthase, FAS, fatty acid synthase; FUM, fumarase; HK, hexokinase; IDH, isocitrate dehydrogenase; ICL, isocitrate lyase; KDG, α-ketoglutarate dehydrogenase complex; MAE, malic enzyme; MDH, malate dehydrogenase; MPC, mitochondrial pyruvate carrier; MS, malate synthase; NADK, NAD+ kinase; NADPP, NADPH phosphatase; SCS, succinyl-CoA synthetase; SDH, succinate dehydrogenase; PDC, pyruvate dehydrogenase complex; PEPCK, Phosphoenolpyruvate carboxykinase; PYC, pyruvate carboxylase; PYK, pyruvate kinase; MPC, mitochondrial pyruvate carrier; MCT, monocarboxylate transporters. The feeding point to photosynthetic product in plants and algae is shown in green.
